PhoO, Cytochrome P450 (MITE MITE0000194; uniprot UPI0020472753, genpept UPG58744.1)

Cofactors: Heme, Fe
Previously associated with retired MIBIG ID BGC0003093

Reaction 1: biaryl bond formation. PhoO dimerizes penexanthone B to phomoxanthone A
  CC(=O)OC[C@]12Oc3cccc(O)c3C(=O)C1=C(O)C[C@@H](C)[C@H]2OC(C)=O => CC(=O)OC[C@]12Oc3c(-c4ccc(O)c5c4O[C@@]4(COC(C)=O)C(=C(O)C[C@@H](C)[C@H]4OC(C)=O)C5=O)ccc(O)c3C(=O)C1=C(O)C[C@@H](C)[C@H]2OC(C)=O (Dimerization of penexanthone B to phomoxanthone A via biaryl bond formation)
  reaction SMARTS: [#6:1]-[#6:2](-[#8:4]-[#6:5]\[#6@@:6]12-[#6@:23](/[#8:24]-[#6:25](=[#8:27])-[#6:26])-[#6@:21](/[#6:22])-[#6:20]-[#6:18](-[#8:19])=[#6:17]-1-[#6:15](=[#8:16])-[#6:14]1:[#6:8](:[#6:9]:[#6:10]:[#6:11]:[#6:12]:1-[#8:13])-[#8:7]-2)=[#8:3]>>[#6:1]-[#6:2](-[#8:4]-[#6:5]\[#6@@:6]12-[#6@:23](/[#8:24]-[#6:25](=[#8:27])-[#6:26])-[#6@:21](/[#6:22])-[#6:20]-[#6:18](-[#8:19])=[#6:17]-1-[#6:15](=[#8:16])-[#6:14]1:[#6:8](:[#6:9](-[#6]3:[#6]:[#6]:[#6](:[#6]4-[#6](-[#6]5=[#6](-[#6]-[#6@](-[#6@@](/[#8]-[#6](=[#8])-[#6])-[#6@]-5(-[#8]-[#6]:3:4)\[#6]-[#8]-[#6](=[#8])-[#6])/[#6])-[#8])=[#8])-[#8]):[#6:10]:[#6:11]:[#6:12]:1-[#8:13])-[#8:7]-2)=[#8:3]
  evidence: Heterologous expression, In vitro assay; doi:10.1021/acs.orglett.2c01050

References: doi:10.1021/acs.orglett.2c01050